Reaction: cholate (MNXM1371683) [side 1] + 2 Na(+) (MNXM27) [side 1] = cholate (MNXM1371683) [side 2] + 2 Na(+) (MNXM27) [side 2]
Mass and charge balanced. Transport between compartments.

The same reaction in each source database:
- BiGG: 2 Sodium [cytosol] + Cholate c [cytosol] = 2 Sodium [extracellular] + Cholate c [extracellular]
- Rhea: cholate(out) + 2 Na(+)(out) = cholate(in) + 2 Na(+)(in)
- VMH: 2 Sodium [extracellular] + Cholate [extracellular] => 2 Sodium [cytosol] + Cholate [cytosol]

Names: Cholate transport via sodium cotransport

Source identifiers: BiGG CHOLATEt2, Rhea 71911, VMH CHOLATEt2
MetaNetX MNXR96695
